deoxyguanosine triphosphate
Homo sapiens, Comparative Toxicogenomics Database, MeSH C029603

Interactions in context:
- SAMHD1 protein results in decreased abundance of deoxyguanosine triphosphate (PMID 26342080)

Effects on cell and tissue processes:
- [SAMHD1 protein results in decreased abundance of deoxyguanosine triphosphate] promotes the reaction [DGUOK gene mutant form results in decreased positive regulation of mitochondrial DNA replication], in Fibroblasts, Cells, Cultured, Mitochondria (PMID 26342080)
